Reaction: cytidine(2870) in 25S rRNA (MNXM1090089) + S-adenosyl-L-methionine (MNXM1363767) = 5-methylcytidine(2870) in 25S rRNA (MNXM1090090) + S-adenosyl-L-homocysteine (MNXM1102167)
Not balanced or not checked.
Compounds:
- cytidine(2870) in 25S rRNA (MNXM1090089; rheaG:10389)
- S-adenosyl-L-methionine (MNXM1363767; chebi:59789), C15H23N6O5S, charge 1, SMILES C[S+](CC[C@H]([NH3+])C(=O)[O-])C[C@H]1O[C@@H](N2C=NC3=C2N=CN=C3N)[C@H](O)[C@@H]1O
- 5-methylcytidine(2870) in 25S rRNA (MNXM1090090; rheaG:10390)
- S-adenosyl-L-homocysteine (MNXM1102167; chebi:57856), C14H20N6O5S, charge 0, SMILES NC1=NC=NC2=C1N=CN2[C@@H]1O[C@H](CSCC[C@H]([NH3+])C(=O)[O-])[C@@H](O)[C@H]1O

The same reaction in each source database:
- Rhea: cytidine(2870) in 25S rRNA + S-adenosyl-L-methionine = 5-methylcytidine(2870) in 25S rRNA + S-adenosyl-L-homocysteine + H(+)

Names: 25S rRNA (cytosine(2870)-C(5))-methyltransferase
EC numbers: 2.1.1.310 (25S rRNA (cytosine(2870)-C(5))-methyltransferase)
Source identifiers: Rhea 43176
MetaNetX MNXR168286
